References for The Transferrin Receptor, CD71, (TFR) Family (TC 9.B.229)
============================================================

Gammella, E., P. Buratti, G. Cairo, and S. Recalcati. (2017). The transferrin receptor: the cellular iron gate. Metallomics. [Epub: Ahead of Print]
Jabara, H.H., S.E. Boyden, J. Chou, N. Ramesh, M.J. Massaad, H. Benson, W. Bainter, D. Fraulino, F. Rahimov, C. Sieff, Z.J. Liu, S.H. Alshemmari, B.K. Al-Ramadi, H. Al-Dhekri, R. Arnaout, M. Abu-Shukair, A. Vatsayan, E. Silver, S. Ahuja, E.G. Davies, M. Sola-Visner, T.K. Ohsumi, N.C. Andrews, L.D. Notarangelo, M.D. Fleming, W. Al-Herz, L.M. Kunkel, and R.S. Geha. (2016). A missense mutation in TFRC, encoding transferrin receptor 1, causes combined immunodeficiency. Nat. Genet. 48: 74-78.
Kawabata, H., S. Sakamoto, T. Masuda, T. Uchiyama, K. Ohmori, H.P. Koeffler, and A. Takaori-Kondo. (2016). Roles of transferrin receptors in erythropoiesis. Rinsho Ketsueki 57: 951-958.
Mesters, J.R., C. Barinka, W. Li, T. Tsukamoto, P. Majer, B.S. Slusher, J. Konvalinka, and R. Hilgenfeld. (2006). Structure of glutamate carboxypeptidase II, a drug target in neuronal damage and prostate cancer. EMBO. J. 25: 1375-1384.
Moharir, S.C., K. Sirohi, and G. Swarup. (2023). Regulation of transferrin receptor trafficking by optineurin and its disease-associated mutants. Prog Mol Biol Transl Sci 194: 67-78.
Radoshitzky, S.R., J.H. Kuhn, C.F. Spiropoulou, C.G. Albariño, D.P. Nguyen, J. Salazar-Bravo, T. Dorfman, A.S. Lee, E. Wang, S.R. Ross, H. Choe, and M. Farzan. (2008). Receptor determinants of zoonotic transmission of New World hemorrhagic fever arenaviruses. Proc. Natl. Acad. Sci. USA 105: 2664-2669.
Recalcati, S., E. Gammella, P. Buratti, and G. Cairo. (2017). Molecular regulation of cellular iron balance. IUBMB Life 69: 389-398.
Stimpson, H.E., M.J. Lewis, and H.R. Pelham. (2006). Transferrin receptor-like proteins control the degradation of a yeast metal transporter. EMBO. J. 25: 662-672.
Tsuji, Y. (2020). Transmembrane protein western blotting: Impact of sample preparation on detection of SLC11A2 (DMT1) and SLC40A1 (ferroportin). PLoS One 15: e0235563.
Varga, L., Z. Besenyi, V.R. Paczona, I. Farkas, S. Urbán, G. Sipka, L. Pávics, Z. Varga, E. Fodor, K. Hideghéty, J. Olah, Z. Bajory, and A. Maráz. (2023). Prostate-specific membrane antigen-based imaging for stereotactic irradiation of low-volume progressive prostate cancer: a single-center experience. Front Oncol 13: 1166665.